lipoxin biosynthesis

Organism: Homo sapiens
Source: HumanCyc 17.1

Reactions in order:
1. arachidonate + oxygen => H2O + leukotriene A4 (EC 1.13.11.34; RXN-13395)
   enzyme: Arachidonate 5-lipoxygenase, encoded by ALOX5; evidence: experimental, PMID 3012557. Note: Mammalian lipoxygenases oxidize fatty acids esterified to cellular membranes. Specifically, they catalyze the insertion of molecular oxygen into arachidonate at carbons 5,12 or 15 and have been designated arachidonate 5-lipoxygenase, arachidonate 12-lipoxygenase and arachidonate 15-lipoxygenase respectively. These enzymes also catalyze the formation of epoxide intermediates which make di- and tri-hydroxy acids such as leukotrienes and lipoxins [PMID 3012557]. Arachidonate 5-lipoxygenase (ALOX5), a non-heme iron dioxygenase catalyzes the first two steps in the synthesis of leukotrienes and is a key regulatory enzyme in this pathway [PMID 3006030]. Depending on cellular activation it may be located in the cytosol or nucleus. The increased Ca2+ concentration of activated cells promotes translocation of ALOX5 to the nuclear membrane [PMID 3118366]. This membrane localization results in binding to 5-lipoxygenase activating protein (FLAP), an integral nuclear membrane protein that acts as a scaffold to tether leukotriene synthetic enzymes in a multi-protein complex [PMID 19075240]. The enzyme is phosphorylated by p38-dependent MAPK2 in an arachidonate dependent manner [PMID 10779545]. ALOX5 is also a key enzyme in biosynthesis of (4Z,7Z,10Z,13Z,16Z,19Z)-docosahexaenoate derived anti-inflammatory compounds [PMID 12391014].
2. H2O + arachidonate => H+ + 15S-HETE (RXN66-490)
   enzyme: 15S-HETE synthase, encoded by ALOX15; located in plasma membrane; evidence: experimental, PMID 8376607. Note: Mammalian lipoxygenases oxidize fatty acids esterified to cellular membranes. Specifically, they catalyze the insertion of molecular oxygen into arachidonate at carbons 5,12 or 15 and have been designated arachidonate 5-lipoxygenase, arachidonate 12-lipoxygenase and arachidonate 15-lipoxygenase respectively. These enzymes also catalyze the formation of epoxide intermediates which make di- and tri-hydroxy acids such as leukotrienes and lipoxins. Human arachidonate15-lipoxygenase was first purified to homogeneity from eosinophils [PMID 3356688]. Arachidonate 15-lipoxygenase activity is found in many cell types. The biological functions of its metabolites include bronchoconstriction, airways mucus release, leukocyte chemotaxis and inhibition of NK cell activity [PMID 1662607]. It is involved in the modification of LDLs and may contribute to the development of atherosclerosis. It is induced in monocytes by IL-4 and IL-13 [PMID 9224951][PMID 9700053]. The primary structure of the enzyme has 61% sequence homology with human arachidonate 5-lipoxygenase. Both share a cluster of 5 histidine residues which can serve as ligands for enzymatically active iron [PMID 3202857]. Two isoforms of the enzyme arising from posttranslational modification, have been purified from human leukocytes [PMID 1662607].
3. 15S-HETE + oxygen => lipoxin B4 (RXN66-493)
   enzyme: lipoxin B4 synthase, encoded by ALOX15; located in plasma membrane; evidence: experimental, PMID 8376607. Note: Mammalian lipoxygenases oxidize fatty acids esterified to cellular membranes. Specifically, they catalyze the insertion of molecular oxygen into arachidonate at carbons 5,12 or 15 and have been designated arachidonate 5-lipoxygenase, arachidonate 12-lipoxygenase and arachidonate 15-lipoxygenase respectively. These enzymes also catalyze the formation of epoxide intermediates which make di- and tri-hydroxy acids such as leukotrienes and lipoxins. Human arachidonate15-lipoxygenase was first purified to homogeneity from eosinophils [PMID 3356688]. Arachidonate 15-lipoxygenase activity is found in many cell types. The biological functions of its metabolites include bronchoconstriction, airways mucus release, leukocyte chemotaxis and inhibition of NK cell activity [PMID 1662607]. It is involved in the modification of LDLs and may contribute to the development of atherosclerosis. It is induced in monocytes by IL-4 and IL-13 [PMID 9224951][PMID 9700053]. The primary structure of the enzyme has 61% sequence homology with human arachidonate 5-lipoxygenase. Both share a cluster of 5 histidine residues which can serve as ligands for enzymatically active iron [PMID 3202857]. Two isoforms of the enzyme arising from posttranslational modification, have been purified from human leukocytes [PMID 1662607].
4. 15S-HETE + oxygen => lipoxin A4 (RXN66-491)
   enzyme: lipoxin A4 synthase, encoded by ALOX15; located in plasma membrane; evidence: experimental, PMID 8376607. Note: Mammalian lipoxygenases oxidize fatty acids esterified to cellular membranes. Specifically, they catalyze the insertion of molecular oxygen into arachidonate at carbons 5,12 or 15 and have been designated arachidonate 5-lipoxygenase, arachidonate 12-lipoxygenase and arachidonate 15-lipoxygenase respectively. These enzymes also catalyze the formation of epoxide intermediates which make di- and tri-hydroxy acids such as leukotrienes and lipoxins. Human arachidonate15-lipoxygenase was first purified to homogeneity from eosinophils [PMID 3356688]. Arachidonate 15-lipoxygenase activity is found in many cell types. The biological functions of its metabolites include bronchoconstriction, airways mucus release, leukocyte chemotaxis and inhibition of NK cell activity [PMID 1662607]. It is involved in the modification of LDLs and may contribute to the development of atherosclerosis. It is induced in monocytes by IL-4 and IL-13 [PMID 9224951][PMID 9700053]. The primary structure of the enzyme has 61% sequence homology with human arachidonate 5-lipoxygenase. Both share a cluster of 5 histidine residues which can serve as ligands for enzymatically active iron [PMID 3202857]. Two isoforms of the enzyme arising from posttranslational modification, have been purified from human leukocytes [PMID 1662607].
   follows step 2
5. 2 H2O + leukotriene A4 => lipoxin B4 + H+ (RXN66-492)
   enzyme: lipoxin B4 synthase, encoded by ALOX12; evidence: experimental, PMID 8250832. Note: Mammalian lipoxygenase oxidize fatty acids esterified to cellular membranes. Specifically, they catalyze the insertion of molecular oxygen into arachidonate at carbons 5, 12 and 15 and have been designated arachidonate 5-lipoxygenase, arachidonate 12-lipoxygenase and arachidonate 15-lipoxygenase respectively. These enzymes also catalyze the formation of epoxide intermediates which can be converted to lipoxins. There are platelet, leukocyte and epidermal isoforms of arachidonate 12-lipoxygenase (ALOX12). ALOX12 is the predominant pathway of arachidonate metabolism in platelets [PMID 2377602]. It has also been shown to play a role in the synthesis of aldosterone in adrenal glomerulosa cells in vitro [PMID 12538614]. ALOX12 can catalyze the conversion of leukotriene A4 to lipoxins [PMID 8250832]. The activity of ALOX12 is upregulated in some carcinomas and its activity can be inhibited by selenium dependent phospholipid hydroperoxide glutathione peroxidase [PMID 12958179].
   follows step 1
6. 2 H2O + leukotriene A4 => H+ + lipoxin A4 (RXN66-486)
   enzyme: lipoxin A4 synthase, encoded by ALOX12; evidence: experimental, PMID 8250832. Note: Mammalian lipoxygenase oxidize fatty acids esterified to cellular membranes. Specifically, they catalyze the insertion of molecular oxygen into arachidonate at carbons 5, 12 and 15 and have been designated arachidonate 5-lipoxygenase, arachidonate 12-lipoxygenase and arachidonate 15-lipoxygenase respectively. These enzymes also catalyze the formation of epoxide intermediates which can be converted to lipoxins. There are platelet, leukocyte and epidermal isoforms of arachidonate 12-lipoxygenase (ALOX12). ALOX12 is the predominant pathway of arachidonate metabolism in platelets [PMID 2377602]. It has also been shown to play a role in the synthesis of aldosterone in adrenal glomerulosa cells in vitro [PMID 12538614]. ALOX12 can catalyze the conversion of leukotriene A4 to lipoxins [PMID 8250832]. The activity of ALOX12 is upregulated in some carcinomas and its activity can be inhibited by selenium dependent phospholipid hydroperoxide glutathione peroxidase [PMID 12958179].
   follows step 1

Genes (5): ALOX5, ALOX15, ALOX12, ALOX15B, GPX4

Identifier: PWY66-392
Pathway class: Specialized Pro-resolving Mediators Biosynthesis
Evidence: experimental
References: PMID 16968948

Summary:
General Background Lipoxins belong to the eicosanoid family, have a distinct conjugated tetraene structure and are generated from arachidonate during inflammation. They consist of two distinct isomers, lipoxin A4 (LXA4) and lipoxin B4 (LXB4). These lipid derived mediators play an important role in modulating the inflammatory response. Lipoxin A4 (LXA4) dampens the immune response by inhibiting leukocyte chemotaxis, transmigration and adhesion. [PMID 8326019][PMID 2548801]. It also promotes the resolution phase of inflammation by enhancing phagocytosis of apoptotic leukocytes by macrophages [PMID 10657608]. These activities are brought about through the G protein-coupled receptor ALX [PMID 16968948]. About this Pathway There are two routes of lipoxin biosynthesis in humans. One pathway occurs during platelet-leukocyte interactions. When platelet-leukocyte adhesion occurs, leukocyte 5-lipoxygenase converts arachidonate to leukotriene A4 (LTA4) [PMID 16968948]. The released LTA4 is then transformed by adherent platelets to LXA4 and LXB4 via the LX synthase activity of 12-lipoxygenase [PMID 1381961]. In addition to the lipoxygenase-initiated biosynthesis of lipoxins, a novel aspirin-triggered route involving COX-2 is also present, see aspirin-triggered lipoxin biosynthesis. The biosynthesis of lipoxins leads to a concommitant reduction in leukotriene formation. Another biosynthetic route occurs at mucosal surfaces where arachidonate 15-lipoxygenase catalyzes the conversion of arachidonate to 15S-hydroxyleicosatetraenoic acid (15S-HETE) [PMID 9112289]. 15S-HETE is taken up by leukocytes and converted to lipoxins. Alveolar macrophages can also synthesize lipoxins via this route [PMID 8376607].
